Organism: Mus musculus

Ligands in cell-cell communication lists:
L-Arginine: listed by MEBOCOST; metabolite transporter
L-Lysine: listed by MEBOCOST; metabolite transporter
Ornithine: listed by MEBOCOST; metabolite transporter

Receptor: Slc7a2
Protein name: Cationic amino acid transporter 2